Raf/MEK/ERK Pathway
Targeting prostate cancer based on signal transduction and cell cycle pathways. John T. Lee, et al. Cell Cycle. ;7(12):1745-1762. PMC2593475, F2

Overview of Raf/MEK/ERK Pathway. The Raf/MEK/ERK pathway is regulated by Ras as well as various kinases (PKC, PAK, PKA). Many kinases serve to phosphorylate S/T and Y residues on Raf. Some of these phosphorylation events serve to enhance Raf activity (black P in a white circle) whereas others serve to inhibit Raf activity (white P in a black circle. Moreover there are phosphatases such as PP2A, which remove phosphates on certain regulatory residues. The downstream transcription factors regulated by this pathway are indicated in diamond-shaped outlines. Raf can also exert effects which are independent of MEK/ERK and can interact with mitochondrial proteins to regulate apoptosis.
